Candidate Homo sapiens genes, from OCR of the figure and alias matching: CAV3, MCU, PLN, HRC, TRDN, NOG, BCR, DAO, PI3

Caption: Calcium signaling pathway (hsa04020) is enriched in proteins negatively correlated with GS. Node color shows the Pearson R coefficient between expression level and Gleason grade groups, with red signifying positive correlation with Gleason grade groups and green signifying negative correlation.
Paper: Analysis of the Gene Networks and Pathways Correlated with Tissue Differentiation in Prostate Cancer. Alexandru Filippi, et al. Int J Mol Sci. 2024 Apr;25(7):3626. PMC11011430, F6
Pathway figure: Analysis of the Gene Networks and Pathways Correlated with Tissue Differentiation in Prostate Cancer
